Cat (MGI:MGI:88271)
GO-CAM causal activity model. Organism: Mus musculus.

Annotated activities:
- Cat has aminoacylase activity [mutant phenotype: PMID 15178682]
- Cat has catalase activity [mutant phenotype: PMID 5929246]
- Cat acts causally upstream of or within triglyceride metabolic process [mutant phenotype: PMID 5087482]
- Cat acts causally upstream of or within positive regulation of phosphatidylinositol 3-kinase/protein kinase B signal transduction [direct assay: PMID 15020231]
- Cat acts causally upstream of or within hemoglobin metabolic process [mutant phenotype: PMID 8153151]
- Cat acts causally upstream of or within positive regulation of canonical NF-kappaB signal transduction [direct assay: PMID 15020231]
- Cat acts causally upstream of or within cholesterol metabolic process [mutant phenotype: PMID 5087482]
- Cat acts causally upstream of or within negative regulation of canonical NF-kappaB signal transduction [direct assay: PMID 9600348]
- Cat acts causally upstream of or within aerobic respiration [mutant phenotype: PMID 15178682]
- Cat acts causally upstream of or within hydrogen peroxide catabolic process [direct assay: PMID 17275685]
- Cat acts causally upstream of or within response to oxidative stress [direct assay: PMID 17275685]
- Cat has oxidoreductase activity, acting on peroxide as acceptor [direct assay: PMID 11792727]
Other statements:
- Cat (located in mitochondrion (part of brain)) [high throughput direct assay: PMID 14651853]
- Cat (located in mitochondrion (part of heart)) [high throughput direct assay: PMID 14651853]
- Cat (located in mitochondrion (part of liver)) [high throughput direct assay: PMID 14651853]
- Cat (located in mitochondrion (part of metanephros)) [high throughput direct assay: PMID 14651853]
- Cat (located in peroxisomal membrane) [direct assay: PMID 12915479]
- Cat (located in peroxisome (part of spermatocyte)) [direct assay: PMID 21460186]
- Cat (located in peroxisome) [direct assay: PMID 17275685]